A KEGG ortholog group

Functional classification
KEGG Orthology (KO) > Not Included in Pathway or Brite > Poorly characterized > Function unknown

The ortholog described above: uncharacterized protein
KEGG ortholog K09912

Genes in model organisms
Escherichia coli K-12 MG1655: yaiL
Pseudomonas aeruginosa PAO1: PA0937

Cross-references
COG: COG3122
